Data on one enzyme class from the literature (BRENDA)

Substrates and products:
- 9beta-pimara-7,15-diene + [reduced NADPH-hemoprotein reductase] + O2 -> 9beta-pimara-7,15-diene-3beta-ol + [oxidized NADPH-hemoprotein reductase] + H2O; Oryza sativa [Kitaoka 2015]

Cofactors:
- cytochrome P450; Oryza sativa [Kitaoka 2015]

KM:
- 0.027 mM for 9beta-pimara-7,15-diene (pH 7.5, 32°C); Oryza sativa [Kitaoka 2015]

kcat:
- 1.4 s-1 for 9beta-pimara-7,15-diene (pH 7.5, 32°C); Oryza sativa [Kitaoka 2015]

kcat/KM:
- 52 mM-1 s-1 for 9beta-pimara-7,15-diene (pH 7.5, 32°C); Oryza sativa [Kitaoka 2015]

Function:
- physiological function (enzyme efficiently reacts with ent-sandaracopimaradiene and ent-cassadiene to produce the corresponding C3alpha-hydroxylated diterpenoids, reaction of EC 1.14.13.191, intermediates in biosynthesis of the oryzalexin and phytocassane families of rice antifungal phytoalexins); Oryza sativa [Wang 2012]

pH optimum:
- 7.5 (assay at); Oryza sativa [Kitaoka 2015]

Temperature optimum:
- 32 °C (assay at); Oryza sativa [Kitaoka 2015]

Enzyme: EC 1.14.14.68: syn-pimaradiene 3-monooxygenase.
Protein:
- CYP701A8 (Q0DBF4); Oryza sativa [Kitaoka 2015, Wang 2012]
Names used:
- CYP701A8; Oryza sativa [Kitaoka 2015, Wang 2012]
- KOL4; Oryza sativa [Wang 2012]

References:
[Kitaoka 2015] Kitaoka, N.; Wu, Y.; Xu, M.; Peters, R.J. Optimization of recombinant expression enables discovery of novel cytochrome P450 activity in rice diterpenoid biosynthesis (2015), Appl. Microbiol. Biotechnol., 99, 7549-7558 .
[Wang 2012] Wang, Q.; Hillwig, M.L.; Wu, Y.; Peters, R.J. CYP701A8 a rice ent-kaurene oxidase paralog diverted to more specialized diterpenoid metabolism (2012), Plant Physiol., 158, 1418-1425 .